PI3K-Akt pathway mediated antiviral mechanism in silkworm Antheraea mylitta
PI3K-Akt pathway mediated antiviral mechanism in silkworm Antheraea mylitta. Triveni Nallabothula, et al. Virusdisease. 2020 Sep;31(3):349-356. PMC7459008, F1

Cytoscape analysis of FOXO signalling pathway, longevity regulating pathway and mTOR signalling pathway

Text mining of the figure suggests these Homo sapiens genes: IRS1, SGK1, PDK1, PDK2, GRB2, SHB, MTOR
